Reaction: 1-hexanesulfonic acid [side 1] = 1-hexanesulfonic acid [side 2]
Mass and charge balanced. Transport between compartments.
Compounds:
- 1-hexanesulfonic acid (MNXM11814; chebi:231577), C6H14O3S, charge 0, SMILES CCCCCCS(=O)(=O)O

The same reaction in each source database:
- BiGG: Hexanesulfonate C6H13O3S [model boundary] = Hexanesulfonate C6H13O3S [extracellular]

Names: Hexanesulfonate exchange

Source identifiers: BiGG EX_hexs_e
MetaNetX MNXR143010
